Curated chemical-gene interactions, Comparative Toxicogenomics Database
Organism: Homo sapiens

The compound binds to protein:
- CFTR (PMID 10991979)

Compound: hexestrol diazirine (MeSH C088350)
